L-isoleucine biosynthesis in Granulibacter bethesdensis (strain ATCC BAA-1260 / CGDNIH1)

Class: Amino-acid biosynthesis

Sub-pathway: L-isoleucine from 2-oxobutanoate
Step 2 of 4: Ketol-acid reductoisomerase (NADP(+)), gene ilvC (GbCGDNIH1_1478), UniProt Q0BS26, EC 1.1.1.86
  (2R)-2,3-dihydroxy-3-methylbutanoate + NADP(+) = (2S)-2-acetolactate + NADPH + H(+) [RHEA:22068]
  (2R,3R)-2,3-dihydroxy-3-methylpentanoate + NADP(+) = (S)-2-ethyl-2-hydroxy-3-oxobutanoate + NADPH + H(+) [RHEA:13493]
  Cofactors: Mg(2+)
  Evidence for the pathway: by sequence model
Step 3 of 4: Dihydroxy-acid dehydratase, gene ilvD (GbCGDNIH1_1938), UniProt Q0BQR6, EC 4.2.1.9
  (2R)-2,3-dihydroxy-3-methylbutanoate => 3-methyl-2-oxobutanoate + H2O [RHEA:24809]
  (2R,3R)-2,3-dihydroxy-3-methylpentanoate => (S)-3-methyl-2-oxopentanoate + H2O [RHEA:27694]
  Cofactors: [2Fe-2S] cluster, Mg(2+)
  Evidence for the pathway: by sequence model
